One subsystem of iMM1415, a genome-scale metabolic model of Mus musculus: 108 reactions and 36 genes.

reaction | equation | compartment | EC | gene rule | PMID
Trans,trans,cis-geranylgeranyl diphosphate synthase | Farnesyl diphosphate + Isopentenyl diphosphate → Diphosphate + Trans,trans,cis-Geranylgeranyl diphosphate | cytosol | 2.5.1.- | - | -
Geranylgeranyltransferase (liver) | 17.6 Isopentenyl diphosphate + Trans,trans,cis-Geranylgeranyl diphosphate → 0.1 Dehydrodolichol diphosphate, human liver homolog + 17.6 Diphosphate | cytosol | - | - | -
Dehydrodolichol diphosphate phosphatase (liver) | 0.1 Dehydrodolichol diphosphate, human liver homolog + H2O → 0.1 Dehydrodolichol phosphate, human liver homolog + H+ + Phosphate | cytosol | - | - | -
Dehydrodolichol phosphate phosphatase (liver) | 0.1 Dehydrodolichol phosphate, human liver homolog + H2O → 0.1 Dehydrodolichol, human liver homolog + Phosphate | cytosol | - | - | -
Dehydrodolichol reductase (liver) | 0.1 Dehydrodolichol, human liver homolog + H+ + NADPH → 0.1 Dolichol, human liver homolog + NADP+ | cytosol | - | - | -
Dolichol diffusion, human (liver) | 0.1 Dolichol, human liver homolog [endoplasmic reticulum] ⇌ 0.1 Dolichol, human liver homolog [cytosol] | several | - | - | -
Dolichol kinase, human (liver) | CTP C9H12N3O14P3 + 0.1 Dolichol, human liver homolog → CDP C9H12N3O11P2 + 0.1 Dolichol phosphate, human liver homolog + H+ | cytosol | - | - | -
Dolichyl-phosphate D-mannosyltransferase (liver) | 0.1 Dolichol phosphate, human liver homolog + GDP-D-mannose → 0.1 Dolichyl phosphate D-mannose, human liver homolog + GDP C10H12N5O11P2 | cytosol | - | (Dpm3 and Dpm2 and Dpm1) or (Dpm2 and Dpm3 and Dpm1) or (Dpm3 and Dpm2 and Dpm1) or (Dpm3 and Dpm2 and Dpm1) | -
Dolichol-phosphate mannose flippase (liver) | 0.1 Dolichyl phosphate D-mannose, human liver homolog [cytosol] → 0.1 Dolichyl phosphate D-mannose, human liver homolog [endoplasmic reticulum] | several | - | - | -
Dolichyl-phosphate-mannose-glycolipid alpha-mannosyltransferase (liver) | 0.1 Dolichyl phosphate D-mannose, human liver homolog + 0.1 (alpha-D-Mannosyl)4-beta-D-mannosyl-diacetylchitobiosyldiphosphodolichol, human liver homolog → 0.1 Dolichol phosphate, human liver homolog + H+ + 0.1 (alpha-D-Mannosyl)5-beta-D-mannosyl-diacetylchitobiosyldiphosphodolichol, human liver homolog | endoplasmic reticulum | - | Alg3 or Alg3 or Alg3 or Alg3 | -
Dolichol-phosphate phosphohydrolase, human (liver) | 0.1 Dolichol phosphate, human liver homolog + H2O → 0.1 Dolichol, human liver homolog + Phosphate | endoplasmic reticulum | - | - | -
Dolichol phosphate flippase (liver) | 0.1 Dolichol phosphate, human liver homolog [endoplasmic reticulum] → 0.1 Dolichol phosphate, human liver homolog [cytosol] | several | - | - | -
UDP-GlcNAc:dolichol-phosphate GlcNAc phosphotransferase (liver) | 0.1 Dolichol phosphate, human liver homolog + UDP-N-acetyl-D-glucosamine → 0.1 N-Acetyl-D-glucosaminyldiphosphodolichol, human liver homolog + UMP C9H11N2O9P | cytosol | - | Dpagt1 or Dpagt1 | -
UDP-GlcNAc:N-acetyl-D-glucosaminyl diphosphodolichol N-acetyl-D-glucosaminyltransferase (liver) | 0.1 N-Acetyl-D-glucosaminyldiphosphodolichol, human liver homolog + UDP-N-acetyl-D-glucosamine → 0.1 N,N'-Diacetylchitobiosyldiphosphodolichol, human liver homolog + H+ + UDP C9H11N2O12P2 | cytosol | - | - | -
GDPmannose:chitobiosyldiphosphodolichol beta-D-mannosyltransferase (liver) | 0.1 N,N'-Diacetylchitobiosyldiphosphodolichol, human liver homolog + GDP-D-mannose → GDP C10H12N5O11P2 + H+ + 0.1 Beta-D-Mannosyldiacetylchitobiosyldiphosphodolichol, human liver homolog | cytosol | - | Alg1 | -
Glycolipid 1,3-alpha-D-mannosyltransferase (liver) | GDP-D-mannose + 0.1 Beta-D-Mannosyldiacetylchitobiosyldiphosphodolichol, human liver homolog → GDP C10H12N5O11P2 + H+ + 0.1 Alpha-D-mannosyl-beta-D-mannosyl-diacylchitobiosyldiphosphodolichol, human liver homolog | cytosol | - | Alg2 or Alg2 | -
Glycolipid 1,6-alpha-D-mannosyltransferase (liver) | GDP-D-mannose + 0.1 Alpha-D-mannosyl-beta-D-mannosyl-diacylchitobiosyldiphosphodolichol, human liver homolog → GDP C10H12N5O11P2 + H+ + 0.1 (alpha-D-mannosyl)2-beta-D-mannosyl-diacetylchitobiosyldiphosphodolichol, human liver homolog | cytosol | - | - | -
Glycolipid 1,2-alpha-D-mannosyltransferase (liver) | GDP-D-mannose + 0.1 (alpha-D-mannosyl)2-beta-D-mannosyl-diacetylchitobiosyldiphosphodolichol, human liver homolog → GDP C10H12N5O11P2 + H+ + 0.1 (alpha-D-mannosyl)3-beta-D-mannosyl-diacetylchitodiphosphodolichol, human liver homolog | cytosol | - | - | -
Glycolipid 1,2-alpha-D-mannosyltransferase (liver) | GDP-D-mannose + 0.1 (alpha-D-mannosyl)3-beta-D-mannosyl-diacetylchitodiphosphodolichol, human liver homolog → GDP C10H12N5O11P2 + H+ + 0.1 (alpha-D-Mannosyl)4-beta-D-mannosyl-diacetylchitobiosyldiphosphodolichol, human liver homolog | cytosol | - | - | -
M4mpdol flippase | (alpha-D-Mannosyl)4-beta-D-mannosyl-diacetylchitobiosyldiphosphodolichol, human liver homolog [cytosol] → (alpha-D-Mannosyl)4-beta-D-mannosyl-diacetylchitobiosyldiphosphodolichol, human liver homolog [endoplasmic reticulum] | several | - | - | -
UDPglucose:dolichyl-phosphate beta-D-glucosyltransferase (liver) | 0.1 Dolichol phosphate, human liver homolog + UDPglucose → 0.1 Dolichyl beta-D-glucosyl phosphate, human liver homolog + UDP C9H11N2O12P2 | cytosol | - | Alg5 | -
Dolichyl beta-D-glucosyl phosphate flippase (liver) | 0.1 Dolichyl beta-D-glucosyl phosphate, human liver homolog [cytosol] → 0.1 Dolichyl beta-D-glucosyl phosphate, human liver homolog [endoplasmic reticulum] | several | - | - | -
Dolichyl-beta-D-glucosyl-phosphate dolichylphosphohydrolase (liver) | 0.1 Dolichyl beta-D-glucosyl phosphate, human liver homolog + H2O → 0.1 Dolichol phosphate, human liver homolog + D-Glucose + H+ | endoplasmic reticulum | - | - | -
Dolichyl-phosphate-glucose-glycolipid alpha-glucosyltransferase (liver) | 0.1 Dolichyl beta-D-glucosyl phosphate, human liver homolog + 0.1 (alpha-D-Mannosyl)8-beta-D-mannosyl-diacetylchitobiosyldiphosphodolichol, human liver homolog → 0.1 Dolichol phosphate, human liver homolog + 0.1 Alpha-D-Glucosyl-(alpha-D-mannosyl)8-beta-D-mannosyl-diacetylchitobiosyldiphosphodolichol, human liver homolog + H+ | endoplasmic reticulum | - | Alg6 | -
Dolichyl-phosphate-glucose-glycolipid alpha-glucosyltransferase (liver) | 0.1 Dolichyl beta-D-glucosyl phosphate, human liver homolog + 0.1 Alpha-D-Glucosyl-(alpha-D-mannosyl)8-beta-D-mannosyl-diacetylchitobiosyldiphosphodolichol, human liver homolog → 0.1 Dolichol phosphate, human liver homolog + 0.1 (alpha-D-Glucosyl)2-(alpha-D-mannosyl)8-beta-D-mannosyl-diacetylchitobiosyldiphosphodolichol, human liver homolog + H+ | endoplasmic reticulum | - | Alg8 or Alg8 or Alg8 | -
Dolichyl-phosphate-glucose-glycolipid alpha-glucosyltransferase (liver) | 0.1 Dolichyl beta-D-glucosyl phosphate, human liver homolog + 0.1 (alpha-D-Glucosyl)2-(alpha-D-mannosyl)8-beta-D-mannosyl-diacetylchitobiosyldiphosphodolichol, human liver homolog → 0.1 Dolichol phosphate, human liver homolog + 0.1 (alpha-D-Glucosyl)3-(alpha-D-mannosyl)8-beta-D-mannosyl-diacetylchitobiosyldiphosphodolichol, human liver homolog + H+ | endoplasmic reticulum | - | Alg10 | -
Dolichyl-diphosphooligosaccharide:protein-L-asparagine oligopolysaccharidotransferase (liver) | Asn X Ser FSLASH Thr l + 0.1 (alpha-D-Glucosyl)3-(alpha-D-mannosyl)8-beta-D-mannosyl-diacetylchitobiosyldiphosphodolichol, human liver homolog → 0.1 Dolichol diphosphate, human liver homolog + (alpha-D-Glucosyl)3-(alpha-D-mannosyl)8-beta-D-mannosyl-diacetylchitobiosyl-L-asparagine (protein) + H+ | endoplasmic reticulum | - | Rpn2 and Ddost and Rpn1 and Dad1 | -
Dolichyl-diphosphate phosphohydrolase, human (liver) | 0.1 Dolichol diphosphate, human liver homolog + H2O → 0.1 Dolichol phosphate, human liver homolog + H+ + Phosphate | endoplasmic reticulum | - | Dolpp1 | -
G3m8masn transport from endoplasmic reticulum to Golgi apparatus | (alpha-D-Glucosyl)3-(alpha-D-mannosyl)8-beta-D-mannosyl-diacetylchitobiosyl-L-asparagine (protein) [endoplasmic reticulum] → (alpha-D-Glucosyl)3-(alpha-D-mannosyl)8-beta-D-mannosyl-diacetylchitobiosyl-L-asparagine (protein) [golgi apparatus] | several | - | - | -
Endomannosidase (glc3man-producing), Golgi apparatus | (alpha-D-Glucosyl)3-(alpha-D-mannosyl)8-beta-D-mannosyl-diacetylchitobiosyl-L-asparagine (protein) + H2O → Glucose-1,2-(2)[glucose-1,3]-mannose oligosaccharide + (alpha-D-mannosyl)7-beta-D-mannosyl-diacetylchitobiosyl-L-asparagine, isoform A (protein) | golgi apparatus | - | - | -
Mannosyl-oligosaccharide 1,2-alpha-mannosidase, Golgi apparatus | H2O + (alpha-D-mannosyl)7-beta-D-mannosyl-diacetylchitobiosyl-L-asparagine, isoform A (protein) → (alpha-D-mannosyl)6-beta-D-mannosyl-diacetylchitobiosyl-L-asparagine (protein) + D-Mannose | golgi apparatus | - | Man1c1 | -
Mannosyl-oligosaccharide 1,2-alpha-mannosidase, Golgi apparatus | H2O + (alpha-D-mannosyl)6-beta-D-mannosyl-diacetylchitobiosyl-L-asparagine (protein) → (alpha-D-mannosyl)5-beta-D-mannosyl-diacetylchitobiosyl-L-asparagine (protein) + D-Mannose | golgi apparatus | - | Man1c1 | -
Mannosyl-oligosaccharide 1,2-alpha-mannosidase, Golgi apparatus | H2O + (alpha-D-mannosyl)5-beta-D-mannosyl-diacetylchitobiosyl-L-asparagine (protein) → (alpha-D-mannosyl)4-beta-D-mannosyl-diacetylchitobiosyl-L-asparagine (protein) + D-Mannose | golgi apparatus | - | Man1a or Man1c1 or Man1a2 | -
Alpha-1,3-mannosyl-glycoprotein 2-beta-N-acetylglucosaminyltransferase | (alpha-D-mannosyl)4-beta-D-mannosyl-diacetylchitobiosyl-L-asparagine (protein) + UDP-N-acetyl-D-glucosamine → H+ + (N-acetyl-D-glucosaminyl-(alpha-D-mannosyl)4-beta-D-mannosyl-diacetylchitobiosyl)-L-asparagine (protein) + UDP C9H11N2O12P2 | golgi apparatus | - | Mgat1 | -
Mannosyl-oligosaccharide 1,3-1,6-alpha-mannosidase | 2 H2O + (N-acetyl-D-glucosaminyl-(alpha-D-mannosyl)4-beta-D-mannosyl-diacetylchitobiosyl)-L-asparagine (protein) → 2 D-Mannose + (N-acetyl-D-glucosaminyl-(alpha-D-mannosyl)2-beta-D-mannosyl-diacetylchitobiosyl)-L-asparagine (protein) | golgi apparatus | - | Man2a1 or 4122 | -
Alpha-1,6-mannosyl-glycoprotein 2-beta-N-acetylglucosaminyltransferase | (N-acetyl-D-glucosaminyl-(alpha-D-mannosyl)2-beta-D-mannosyl-diacetylchitobiosyl)-L-asparagine (protein) + UDP-N-acetyl-D-glucosamine → H+ + ((N-acetyl-D-glucosaminyl)2-(alpha-D-mannosyl)2-beta-D-mannosyl-diacetylchitobiosyl)-L-asparagine (protein) + UDP C9H11N2O12P2 | golgi apparatus | - | Mgat2 | -
Glycoprotein 6-alpha-L-fucosyltransferase | GDP-L-fucose + ((N-acetyl-D-glucosaminyl)2-(alpha-D-mannosyl)2-beta-D-mannosyl-diacetylchitobiosyl)-L-asparagine (protein) → N4-{N-Acetyl-beta-D-glucosaminyl-(1,2)-alpha-D-mannosyl-(1,3)-[N-acetyl-beta-D-glucosaminyl-(1,2)-alpha-D-mannosyl-(1,6)]-beta-D-mannosyl-(1,4)-N-acetyl-beta-D-glucosaminyl-(1,4)-[alpha-L-fucosyl-(1,6)]-N-acetyl-beta-D-glucosaminyl}asparagine + GDP C10H12N5O11P2 + H+ | golgi apparatus | - | Fut8 or Fut8 or Fut8 or Fut8 or Fut8 | -
Beta-N-acetylglucosaminylglycopeptide beta-1,4-galactosyltransferase | N4-{N-Acetyl-beta-D-glucosaminyl-(1,2)-alpha-D-mannosyl-(1,3)-[N-acetyl-beta-D-glucosaminyl-(1,2)-alpha-D-mannosyl-(1,6)]-beta-D-mannosyl-(1,4)-N-acetyl-beta-D-glucosaminyl-(1,4)-[alpha-L-fucosyl-(1,6)]-N-acetyl-beta-D-glucosaminyl}asparagine + 2 UDPgalactose → 2 H+ + {[galactosyl-(1,4)-N-Acetyl-glucosaminyl-(1,2)-mannosyl-(1,3)-],[N-acetyl-glucosaminyl-(1,2)-mannosyl-(1,6)-]mannosyl-(1,4)-N-acetyl-glucosaminyl-(1,4)-[fucosyl-(1,6)]-N-acetyl-glucosaminyl}asparagine + 2 UDP C9H11N2O12P2 | golgi apparatus | - | B4galt5 or B4galt1 or B4galt2 or B4galt3 or B4galt2 | -
Beta-galactoside alpha-2,6-sialyltransferase | 2 CMP-N-acetylneuraminate + {[galactosyl-(1,4)-N-Acetyl-glucosaminyl-(1,2)-mannosyl-(1,3)-],[N-acetyl-glucosaminyl-(1,2)-mannosyl-(1,6)-]mannosyl-(1,4)-N-acetyl-glucosaminyl-(1,4)-[fucosyl-(1,6)]-N-acetyl-glucosaminyl}asparagine → 2 CMP C9H12N3O8P + 2 H+ + PA6 | golgi apparatus | - | St6gal1 or St6gal1 or St6gal1 | -
Alpha-1,3-mannosyl-glycoprotein 4-beta-N-acetylglucosaminyltransferase | ((N-acetyl-D-glucosaminyl)2-(alpha-D-mannosyl)2-beta-D-mannosyl-diacetylchitobiosyl)-L-asparagine (protein) + UDP-N-acetyl-D-glucosamine → H+ + ((N-acetyl-D-glucosaminyl)3-(alpha-D-mannosyl)2-beta-D-mannosyl-diacetylchitobiosyl)-L-asparagine (protein) + UDP C9H11N2O12P2 | golgi apparatus | - | Mgat4a or Mgat4b or Mgat4b | -
Alpha-1,6-mannosyl-glycoprotein 6-beta-N-acetylglucosaminyltransferase | ((N-acetyl-D-glucosaminyl)3-(alpha-D-mannosyl)2-beta-D-mannosyl-diacetylchitobiosyl)-L-asparagine (protein) + UDP-N-acetyl-D-glucosamine → H+ + ((N-acetyl-D-glucosaminyl)4-(alpha-D-mannosyl)2-beta-D-mannosyl-diacetylchitobiosyl)-L-asparagine (protein) + UDP C9H11N2O12P2 | golgi apparatus | - | Mgat5 | -
Alpha-1,6-mannosyl-glycoprotein 4-beta-N-acetylglucosaminyltransferase | ((N-acetyl-D-glucosaminyl)4-(alpha-D-mannosyl)2-beta-D-mannosyl-diacetylchitobiosyl)-L-asparagine (protein) + UDP-N-acetyl-D-glucosamine → H+ + ((N-acetyl-D-glucosaminyl)5-(alpha-D-mannosyl)2-beta-D-mannosyl-diacetylchitobiosyl)-L-asparagine (protein) + UDP C9H11N2O12P2 | golgi apparatus | - | - | -
Beta-1,4-mannosyl-glycoprotein 4-beta-N-acetylglucosaminyltransferase | ((N-acetyl-D-glucosaminyl)2-(alpha-D-mannosyl)2-beta-D-mannosyl-diacetylchitobiosyl)-L-asparagine (protein) + UDP-N-acetyl-D-glucosamine → H+ + N-Acetyl-beta-D-glucosaminyl-1,2-alpha-D-mannosyl-1,3-(N-acetyl-beta-D-glucosaminyl-1,2-alpha-D-mannosyl-1,6)-(N-acetyl-beta-D-glucosaminyl-1,4)-beta-D-mannosyl-1,4-N-acetyl-beta-D-glucosaminyl-R + UDP C9H11N2O12P2 | golgi apparatus | - | Mgat3 | -
Mannosyl-oligosaccharide 1,2-alpha-mannosidase, Golgi apparatus | H2O + (alpha-D-mannosyl)7-beta-D-mannosyl-diacetylchitobiosyl-L-asparagine, isoform A (protein) → (alpha-D-mannosyl)6-beta-D-mannosyl-diacetylchitobiosyl-L-asparagine (protein) + D-Mannose | golgi apparatus | - | Man1a or Man1c1 or Man1a2 | -
Mannosyl-oligosaccharide 1,2-alpha-mannosidase, Golgi apparatus | H2O + (alpha-D-mannosyl)6-beta-D-mannosyl-diacetylchitobiosyl-L-asparagine (protein) → (alpha-D-mannosyl)5-beta-D-mannosyl-diacetylchitobiosyl-L-asparagine (protein) + D-Mannose | golgi apparatus | - | Man1a or Man1c1 or Man1a2 | -
Mannosyl-oligosaccharide glucosidase, endoplasmic reticulum | (alpha-D-Glucosyl)3-(alpha-D-mannosyl)8-beta-D-mannosyl-diacetylchitobiosyl-L-asparagine (protein) + H2O → (alpha-D-Glucosyl)2-(alpha-D-mannosyl)8-beta-D-mannosyl-diacetylchitobiosyl-L-asparagine (protein) + D-Glucose | endoplasmic reticulum | - | Mogs | -
G2m8masn transport from endoplasmic reticulum to Golgi apparatus | (alpha-D-Glucosyl)2-(alpha-D-mannosyl)8-beta-D-mannosyl-diacetylchitobiosyl-L-asparagine (protein) [endoplasmic reticulum] → (alpha-D-Glucosyl)2-(alpha-D-mannosyl)8-beta-D-mannosyl-diacetylchitobiosyl-L-asparagine (protein) [golgi apparatus] | several | - | - | -
Endomannosidase (glc2man-producing), Golgi apparatus | (alpha-D-Glucosyl)2-(alpha-D-mannosyl)8-beta-D-mannosyl-diacetylchitobiosyl-L-asparagine (protein) + H2O → (2)[glucose-1,3]-mannose oligosaccharide + (alpha-D-mannosyl)7-beta-D-mannosyl-diacetylchitobiosyl-L-asparagine, isoform A (protein) | golgi apparatus | - | - | -
Mannosyl-oligosaccharide glucosidase, endoplasmic reticulum | (alpha-D-Glucosyl)2-(alpha-D-mannosyl)8-beta-D-mannosyl-diacetylchitobiosyl-L-asparagine (protein) + H2O → (alpha-D-Glucosyl)-(alpha-D-mannosyl)8-beta-D-mannosyl-diacetylchitobiosyl-L-asparagine (protein) + D-Glucose | endoplasmic reticulum | - | - | -
G1m8masn transport from endoplasmic reticulum to Golgi apparatus | (alpha-D-Glucosyl)-(alpha-D-mannosyl)8-beta-D-mannosyl-diacetylchitobiosyl-L-asparagine (protein) [endoplasmic reticulum] → (alpha-D-Glucosyl)-(alpha-D-mannosyl)8-beta-D-mannosyl-diacetylchitobiosyl-L-asparagine (protein) [golgi apparatus] | several | - | - | -
Endomannosidase (glc1man-producing), Golgi apparatus | (alpha-D-Glucosyl)-(alpha-D-mannosyl)8-beta-D-mannosyl-diacetylchitobiosyl-L-asparagine (protein) + H2O → Glucose-1,3-mannose oligosaccharide + (alpha-D-mannosyl)7-beta-D-mannosyl-diacetylchitobiosyl-L-asparagine, isoform A (protein) | golgi apparatus | - | - | -
Mannosidase I, endoplasmic reticulum (g1m7masnB-producing) | (alpha-D-Glucosyl)-(alpha-D-mannosyl)8-beta-D-mannosyl-diacetylchitobiosyl-L-asparagine (protein) + H2O → Glucosyl-(alpha-D-mannosyl)7-beta-D-mannosyl-diacetylchitobiosyl-L-asparagine, isoform B (protein) + D-Mannose | endoplasmic reticulum | - | Man1b1 | -
G1m7masnC endoplasmic reticulum to Golgi transport | Glucosyl-(alpha-D-mannosyl)7-beta-D-mannosyl-diacetylchitobiosyl-L-asparagine, isoform B (protein) [endoplasmic reticulum] → Glucosyl-(alpha-D-mannosyl)7-beta-D-mannosyl-diacetylchitobiosyl-L-asparagine, isoform B (protein) [golgi apparatus] | several | - | - | -
Endomannosidase (m6masnB2-producing), Golgi apparatus | Glucosyl-(alpha-D-mannosyl)7-beta-D-mannosyl-diacetylchitobiosyl-L-asparagine, isoform B (protein) + H2O → Glucose-1,3-mannose oligosaccharide + (alpha-D-mannosyl)6-beta-D-mannosyl-diacetylchitobiosyl-L-asparagine (protein) | golgi apparatus | - | - | -
Mannosyl-oligosaccharide 1,2-alpha-mannosidase, Golgi apparatus | H2O + (alpha-D-mannosyl)6-beta-D-mannosyl-diacetylchitobiosyl-L-asparagine (protein) → (alpha-D-mannosyl)5-beta-D-mannosyl-diacetylchitobiosyl-L-asparagine (protein) + D-Mannose | golgi apparatus | - | Man1a2 or Man1c1 or Man1a | -
Mannosyl-oligosaccharide 1,2-alpha-mannosidase, Golgi apparatus | H2O + (alpha-D-mannosyl)5-beta-D-mannosyl-diacetylchitobiosyl-L-asparagine (protein) → (alpha-D-mannosyl)4-beta-D-mannosyl-diacetylchitobiosyl-L-asparagine (protein) + D-Mannose | golgi apparatus | - | Man1a or Man1c1 or Man1a2 | -
Mannosyl-oligosaccharide 1,2-alpha-mannosidase, Golgi apparatus | H2O + (alpha-D-mannosyl)6-beta-D-mannosyl-diacetylchitobiosyl-L-asparagine (protein) → (alpha-D-mannosyl)5-beta-D-mannosyl-diacetylchitobiosyl-L-asparagine (protein) + D-Mannose | golgi apparatus | - | Man1a or Man1c1 or Man1a2 | -
Mannosyl-oligosaccharide 1,2-alpha-mannosidase, Golgi apparatus | H2O + (alpha-D-mannosyl)5-beta-D-mannosyl-diacetylchitobiosyl-L-asparagine (protein) → (alpha-D-mannosyl)4-beta-D-mannosyl-diacetylchitobiosyl-L-asparagine (protein) + D-Mannose | golgi apparatus | - | Man1a or Man1c1 or Man1a2 | -
Mannosidase II, endoplasmic reticulum (g1m6masnB1-producing) | Glucosyl-(alpha-D-mannosyl)7-beta-D-mannosyl-diacetylchitobiosyl-L-asparagine, isoform B (protein) + H2O → Glucosyl-(alpha-D-mannosyl)6-beta-D-mannosyl-diacetylchitobiosyl-L-asparagine (protein) + D-Mannose | endoplasmic reticulum | - | - | -
G1m6masnB1 endoplasmic reticulum to Golgi transport | Glucosyl-(alpha-D-mannosyl)6-beta-D-mannosyl-diacetylchitobiosyl-L-asparagine (protein) [endoplasmic reticulum] → Glucosyl-(alpha-D-mannosyl)6-beta-D-mannosyl-diacetylchitobiosyl-L-asparagine (protein) [golgi apparatus] | several | - | - | -
Endomannosidase (m5masnB1-producing), Golgi apparatus | Glucosyl-(alpha-D-mannosyl)6-beta-D-mannosyl-diacetylchitobiosyl-L-asparagine (protein) + H2O → Glucose-1,3-mannose oligosaccharide + (alpha-D-mannosyl)5-beta-D-mannosyl-diacetylchitobiosyl-L-asparagine (protein) | golgi apparatus | - | - | -
Mannosidase II, endoplasmic reticulum (g1m7masnC-producing) | (alpha-D-Glucosyl)-(alpha-D-mannosyl)8-beta-D-mannosyl-diacetylchitobiosyl-L-asparagine (protein) + H2O → Glucosyl-(alpha-D-mannosyl)7-beta-D-mannosyl-diacetylchitobiosyl-L-asparagine, isoform C (protein) + D-Mannose | endoplasmic reticulum | - | - | -
G1m7masnC endoplasmic reticulum to Golgi transport | Glucosyl-(alpha-D-mannosyl)7-beta-D-mannosyl-diacetylchitobiosyl-L-asparagine, isoform C (protein) [endoplasmic reticulum] → Glucosyl-(alpha-D-mannosyl)7-beta-D-mannosyl-diacetylchitobiosyl-L-asparagine, isoform C (protein) [golgi apparatus] | several | - | - | -
Endomannosidase (m6masnC-producing), Golgi apparatus | Glucosyl-(alpha-D-mannosyl)7-beta-D-mannosyl-diacetylchitobiosyl-L-asparagine, isoform C (protein) + H2O → Glucose-1,3-mannose oligosaccharide + (alpha-D-mannosyl)6-beta-D-mannosyl-diacetylchitobiosyl-L-asparagine (protein) | golgi apparatus | - | - | -
Mannosidase I, endoplasmic reticulum (g1m6masnB1-producing) | Glucosyl-(alpha-D-mannosyl)7-beta-D-mannosyl-diacetylchitobiosyl-L-asparagine, isoform C (protein) + H2O → Glucosyl-(alpha-D-mannosyl)6-beta-D-mannosyl-diacetylchitobiosyl-L-asparagine (protein) + D-Mannose | endoplasmic reticulum | - | Man1b1 | -
Mannosyl-oligosaccharide glucosidase, endoplasmic reticulum | (alpha-D-Glucosyl)-(alpha-D-mannosyl)8-beta-D-mannosyl-diacetylchitobiosyl-L-asparagine (protein) + H2O → D-Glucose + (alpha-D-mannosyl)8-beta-D-mannosyl-diacetylchitobiosyl-L-asparagine (protein) | endoplasmic reticulum | - | - | -
M8masn transport from ER to Golgi apparatus | (alpha-D-mannosyl)8-beta-D-mannosyl-diacetylchitobiosyl-L-asparagine (protein) [endoplasmic reticulum] → (alpha-D-mannosyl)8-beta-D-mannosyl-diacetylchitobiosyl-L-asparagine (protein) [golgi apparatus] | several | - | - | -
Mannosyl-oligosaccharide 1,2-alpha-mannosidase, Golgi apparatus | H2O + (alpha-D-mannosyl)8-beta-D-mannosyl-diacetylchitobiosyl-L-asparagine (protein) → (alpha-D-mannosyl)7-beta-D-mannosyl-diacetylchitobiosyl-L-asparagine, isoform A (protein) + D-Mannose | golgi apparatus | - | Man1a or Man1c1 or Man1a2 | -
Mannosyl-oligosaccharide 1,2-alpha-mannosidase, Golgi apparatus | H2O + (alpha-D-mannosyl)8-beta-D-mannosyl-diacetylchitobiosyl-L-asparagine (protein) → (alpha-D-mannosyl)7-beta-D-mannosyl-diacetylchitobiosyl-L-asparagine, isoform C (protein) + D-Mannose | golgi apparatus | - | Man1c1 or Man1a2 or Man1a | -
Mannosyl-oligosaccharide 1,2-alpha-mannosidase, Golgi apparatus | H2O + (alpha-D-mannosyl)7-beta-D-mannosyl-diacetylchitobiosyl-L-asparagine, isoform C (protein) → (alpha-D-mannosyl)6-beta-D-mannosyl-diacetylchitobiosyl-L-asparagine (protein) + D-Mannose | golgi apparatus | - | Man1c1 or Man1a2 or Man1a | -
Mannosyl-oligosaccharide 1,2-alpha-mannosidase, endoplasmic reticulum | H2O + (alpha-D-mannosyl)8-beta-D-mannosyl-diacetylchitobiosyl-L-asparagine (protein) → (alpha-D-mannosyl)7-beta-D-mannosyl-diacetylchitobiosyl-L-asparagine, isoform B (protein) + D-Mannose | endoplasmic reticulum | - | Man1b1 | -
M7masnB transport from endoplasmic reticulum to Golgi apparatus | (alpha-D-mannosyl)7-beta-D-mannosyl-diacetylchitobiosyl-L-asparagine, isoform B (protein) [endoplasmic reticulum] → (alpha-D-mannosyl)7-beta-D-mannosyl-diacetylchitobiosyl-L-asparagine, isoform B (protein) [golgi apparatus] | several | - | - | -
Mannosyl-oligosaccharide 1,2-alpha-mannosidase, Golgi apparatus | H2O + (alpha-D-mannosyl)7-beta-D-mannosyl-diacetylchitobiosyl-L-asparagine, isoform B (protein) → (alpha-D-mannosyl)6-beta-D-mannosyl-diacetylchitobiosyl-L-asparagine (protein) + D-Mannose | golgi apparatus | - | Man1c1 or Man1a2 or Man1a | -
Mannosyl-oligosaccharide 1,2-alpha-mannosidase, Golgi apparatus | H2O + (alpha-D-mannosyl)6-beta-D-mannosyl-diacetylchitobiosyl-L-asparagine (protein) → (alpha-D-mannosyl)5-beta-D-mannosyl-diacetylchitobiosyl-L-asparagine (protein) + D-Mannose | golgi apparatus | - | Man1c1 or Man1a2 or Man1a | -
Mannosyl-oligosaccharide 1,2-alpha-mannosidase, Golgi apparatus | H2O + (alpha-D-mannosyl)7-beta-D-mannosyl-diacetylchitobiosyl-L-asparagine, isoform B (protein) → (alpha-D-mannosyl)6-beta-D-mannosyl-diacetylchitobiosyl-L-asparagine (protein) + D-Mannose | golgi apparatus | - | Man1a or Man1c1 or Man1a2 | -
Dolichyl-phosphate-mannose-glycolipid alpha-mannosyltransferase (liver) | 0.1 Dolichyl phosphate D-mannose, human liver homolog + 0.1 (alpha-D-Mannosyl)5-beta-D-mannosyl-diacetylchitobiosyldiphosphodolichol, human liver homolog → 0.1 Dolichol phosphate, human liver homolog + H+ + 0.1 (alpha-D-Mannosyl)6-beta-D-mannosyl-diacetylchitobiosyldiphosphodolichol, human liver homolog | endoplasmic reticulum | - | - | -
Dolichyl-phosphate-mannose-glycolipid alpha-mannosyltransferase (liver) | 0.1 Dolichyl phosphate D-mannose, human liver homolog + 0.1 (alpha-D-Mannosyl)6-beta-D-mannosyl-diacetylchitobiosyldiphosphodolichol, human liver homolog → 0.1 Dolichol phosphate, human liver homolog + H+ + 0.1 (alpha-D-Mannosyl)7-beta-D-mannosyl-diacetylchitobiosyldiphosphodolichol, human liver homolog | endoplasmic reticulum | - | 79087 | -
Dolichyl-phosphate-mannose-glycolipid alpha-mannosyltransferase (liver) | 0.1 Dolichyl phosphate D-mannose, human liver homolog + 0.1 (alpha-D-Mannosyl)7-beta-D-mannosyl-diacetylchitobiosyldiphosphodolichol, human liver homolog → 0.1 Dolichol phosphate, human liver homolog + H+ + 0.1 (alpha-D-Mannosyl)8-beta-D-mannosyl-diacetylchitobiosyldiphosphodolichol, human liver homolog | endoplasmic reticulum | - | - | -
Geranylgeranyltransferase (uterus) | 16.5 Isopentenyl diphosphate + Trans,trans,cis-Geranylgeranyl diphosphate → 0.1 Dehydrodolichol diphosphate, human uterine homolog + 16.5 Diphosphate | cytosol | - | - | -
Dehydrodolichol diphosphate phosphatase (uterus) | 0.1 Dehydrodolichol diphosphate, human uterine homolog + H2O → 0.1 Dehydrodolichol phosphate, human uterine homolog + H+ + Phosphate | cytosol | - | - | -
Dehydrodolichol phosphate phosphatase (uterus) | 0.1 Dehydrodolichol phosphate, human uterine homolog + H2O → 0.1 Dehydrodolichol, human uterine homolog + Phosphate | cytosol | - | - | -
Dehydrodolichol reductase (uterus) | 0.1 Dehydrodolichol, human uterine homolog + H+ + NADPH → 0.1 Dolichol, human uterine homolog + NADP+ | cytosol | - | - | -
Dolichol diffusion, human (uterus) | 0.1 Dolichol, human uterine homolog [endoplasmic reticulum] ⇌ 0.1 Dolichol, human uterine homolog [cytosol] | several | - | - | -
Dolichol kinase, human (uterus) | CTP C9H12N3O14P3 + 0.1 Dolichol, human uterine homolog → CDP C9H12N3O11P2 + 0.1 Dolichol phosphate, human uterine homolog + H+ | cytosol | - | - | -
Dolichyl-phosphate D-mannosyltransferase (uterus) | 0.1 Dolichol phosphate, human uterine homolog + GDP-D-mannose → 0.1 Dolichyl phosphate D-mannose, human uterine homolog + GDP C10H12N5O11P2 | cytosol | - | (Dpm3 and Dpm2 and Dpm1) or (Dpm2 and Dpm3 and Dpm1) or (Dpm3 and Dpm2 and Dpm1) or (Dpm3 and Dpm2 and Dpm1) | -
Dolichol-phosphate mannose flippase (uterus) | 0.1 Dolichyl phosphate D-mannose, human uterine homolog [cytosol] → 0.1 Dolichyl phosphate D-mannose, human uterine homolog [endoplasmic reticulum] | several | - | - | -
Dolichyl-phosphate-mannose-glycolipid alpha-mannosyltransferase (uterus) | 0.1 Dolichyl phosphate D-mannose, human uterine homolog + 0.1 (alpha-D-Mannosyl)4-beta-D-mannosyl-diacetylchitobiosyldiphosphodolichol, human uterine homolog → 0.1 Dolichol phosphate, human uterine homolog + H+ + 0.1 (alpha-D-Mannosyl)5-beta-D-mannosyl-diacetylchitobiosyldiphosphodolichol, human uterine homolog | endoplasmic reticulum | - | Alg3 or Alg3 or Alg3 or Alg3 | -
Dolichol-phosphate phosphohydrolase, human (uterus) | 0.1 Dolichol phosphate, human uterine homolog + H2O → 0.1 Dolichol, human uterine homolog + Phosphate | endoplasmic reticulum | - | - | -
Dolichol phosphate flippase (uterus) | 0.1 Dolichol phosphate, human uterine homolog [endoplasmic reticulum] → 0.1 Dolichol phosphate, human uterine homolog [cytosol] | several | - | - | -
UDP-GlcNAc:dolichol-phosphate GlcNAc phosphotransferase (uterus) | 0.1 Dolichol phosphate, human uterine homolog + UDP-N-acetyl-D-glucosamine → 0.1 N-Acetyl-D-glucosaminyldiphosphodolichol, human uterine homolog + UMP C9H11N2O9P | cytosol | - | Dpagt1 or Dpagt1 | -
UDP-GlcNAc:N-acetyl-D-glucosaminyl diphosphodolichol N-acetyl-D-glucosaminyltransferase (uterus) | 0.1 N-Acetyl-D-glucosaminyldiphosphodolichol, human uterine homolog + UDP-N-acetyl-D-glucosamine → 0.1 N,N'-Diacetylchitobiosyldiphosphodolichol, human uterine homolog + H+ + UDP C9H11N2O12P2 | cytosol | - | - | -
GDPmannose:chitobiosyldiphosphodolichol beta-D-mannosyltransferase (uterus) | 0.1 N,N'-Diacetylchitobiosyldiphosphodolichol, human uterine homolog + GDP-D-mannose → GDP C10H12N5O11P2 + H+ + 0.1 Beta-D-Mannosyldiacetylchitobiosyldiphosphodolichol, human uterine homolog | cytosol | - | Alg1 | -
Glycolipid 1,3-alpha-D-mannosyltransferase (uterus) | GDP-D-mannose + 0.1 Beta-D-Mannosyldiacetylchitobiosyldiphosphodolichol, human uterine homolog → GDP C10H12N5O11P2 + H+ + 0.1 Alpha-D-mannosyl-beta-D-mannosyl-diacylchitobiosyldiphosphodolichol, human uterine homolog | cytosol | - | Alg2 or Alg2 | -
Glycolipid 1,6-alpha-D-mannosyltransferase (uterus) | GDP-D-mannose + 0.1 Alpha-D-mannosyl-beta-D-mannosyl-diacylchitobiosyldiphosphodolichol, human uterine homolog → GDP C10H12N5O11P2 + H+ + 0.1 (alpha-D-mannosyl)2-beta-D-mannosyl-diacetylchitobiosyldiphosphodolichol, human uterine homolog | cytosol | - | - | -
Glycolipid 1,2-alpha-D-mannosyltransferase (uterus) | GDP-D-mannose + 0.1 (alpha-D-mannosyl)2-beta-D-mannosyl-diacetylchitobiosyldiphosphodolichol, human uterine homolog → GDP C10H12N5O11P2 + H+ + 0.1 (alpha-D-mannosyl)3-beta-D-mannosyl-diacetylchitodiphosphodolichol, human uterine homolog | cytosol | - | - | -
Glycolipid 1,2-alpha-D-mannosyltransferase (uterus) | GDP-D-mannose + 0.1 (alpha-D-mannosyl)3-beta-D-mannosyl-diacetylchitodiphosphodolichol, human uterine homolog → GDP C10H12N5O11P2 + H+ + 0.1 (alpha-D-Mannosyl)4-beta-D-mannosyl-diacetylchitobiosyldiphosphodolichol, human uterine homolog | cytosol | - | - | -
M4mpdol flippase | (alpha-D-Mannosyl)4-beta-D-mannosyl-diacetylchitobiosyldiphosphodolichol, human uterine homolog [cytosol] → (alpha-D-Mannosyl)4-beta-D-mannosyl-diacetylchitobiosyldiphosphodolichol, human uterine homolog [endoplasmic reticulum] | several | - | - | -
UDPglucose:dolichyl-phosphate beta-D-glucosyltransferase (uterus) | 0.1 Dolichol phosphate, human uterine homolog + UDPglucose → 0.1 Dolichyl beta-D-glucosyl phosphate, human uterine homolog + UDP C9H11N2O12P2 | cytosol | - | Alg5 | -
Dolichyl beta-D-glucosyl phosphate flippase (uterus) | 0.1 Dolichyl beta-D-glucosyl phosphate, human uterine homolog [cytosol] → 0.1 Dolichyl beta-D-glucosyl phosphate, human uterine homolog [endoplasmic reticulum] | several | - | - | -
Dolichyl-beta-D-glucosyl-phosphate dolichylphosphohydrolase (uterus) | 0.1 Dolichyl beta-D-glucosyl phosphate, human uterine homolog + H2O → 0.1 Dolichol phosphate, human uterine homolog + D-Glucose + H+ | endoplasmic reticulum | - | - | -
Dolichyl-phosphate-glucose-glycolipid alpha-glucosyltransferase (uterus) | 0.1 Dolichyl beta-D-glucosyl phosphate, human uterine homolog + 0.1 (alpha-D-Mannosyl)8-beta-D-mannosyl-diacetylchitobiosyldiphosphodolichol, human uterine homolog → 0.1 Dolichol phosphate, human uterine homolog + 0.1 Alpha-D-Glucosyl-(alpha-D-mannosyl)8-beta-D-mannosyl-diacetylchitobiosyldiphosphodolichol, human uterine homolog + H+ | endoplasmic reticulum | - | Alg6 | -
Dolichyl-phosphate-glucose-glycolipid alpha-glucosyltransferase (uterus) | 0.1 Dolichyl beta-D-glucosyl phosphate, human uterine homolog + 0.1 Alpha-D-Glucosyl-(alpha-D-mannosyl)8-beta-D-mannosyl-diacetylchitobiosyldiphosphodolichol, human uterine homolog → 0.1 Dolichol phosphate, human uterine homolog + 0.1 (alpha-D-Glucosyl)2-(alpha-D-mannosyl)8-beta-D-mannosyl-diacetylchitobiosyldiphosphodolichol, human uterine homolog + H+ | endoplasmic reticulum | - | Alg8 or Alg8 or Alg8 | -
Dolichyl-phosphate-glucose-glycolipid alpha-glucosyltransferase (uterus) | 0.1 Dolichyl beta-D-glucosyl phosphate, human uterine homolog + 0.1 (alpha-D-Glucosyl)2-(alpha-D-mannosyl)8-beta-D-mannosyl-diacetylchitobiosyldiphosphodolichol, human uterine homolog → 0.1 Dolichol phosphate, human uterine homolog + 0.1 (alpha-D-Glucosyl)3-(alpha-D-mannosyl)8-beta-D-mannosyl-diacetylchitobiosyldiphosphodolichol, human uterine homolog + H+ | endoplasmic reticulum | - | Alg10 | -
Dolichyl-diphosphooligosaccharide:protein-L-asparagine oligopolysaccharidotransferase (uterus) | Asn X Ser FSLASH Thr l + 0.1 (alpha-D-Glucosyl)3-(alpha-D-mannosyl)8-beta-D-mannosyl-diacetylchitobiosyldiphosphodolichol, human uterine homolog → 0.1 Dolichol diphosphate, human uterine homolog + (alpha-D-Glucosyl)3-(alpha-D-mannosyl)8-beta-D-mannosyl-diacetylchitobiosyl-L-asparagine (protein) + H+ | endoplasmic reticulum | - | Rpn2 and Ddost and Rpn1 and Dad1 | -
Dolichyl-diphosphate phosphohydrolase, human (uterus) | 0.1 Dolichol diphosphate, human uterine homolog + H2O → 0.1 Dolichol phosphate, human uterine homolog + H+ + Phosphate | endoplasmic reticulum | - | Dolpp1 | -
Dolichyl-phosphate-mannose-glycolipid alpha-mannosyltransferase (uterus) | 0.1 Dolichyl phosphate D-mannose, human uterine homolog + 0.1 (alpha-D-Mannosyl)5-beta-D-mannosyl-diacetylchitobiosyldiphosphodolichol, human uterine homolog → 0.1 Dolichol phosphate, human uterine homolog + H+ + 0.1 (alpha-D-Mannosyl)6-beta-D-mannosyl-diacetylchitobiosyldiphosphodolichol, human uterine homolog | endoplasmic reticulum | - | - | -
Dolichyl-phosphate-mannose-glycolipid alpha-mannosyltransferase (uterus) | 0.1 Dolichyl phosphate D-mannose, human uterine homolog + 0.1 (alpha-D-Mannosyl)6-beta-D-mannosyl-diacetylchitobiosyldiphosphodolichol, human uterine homolog → 0.1 Dolichol phosphate, human uterine homolog + H+ + 0.1 (alpha-D-Mannosyl)7-beta-D-mannosyl-diacetylchitobiosyldiphosphodolichol, human uterine homolog | endoplasmic reticulum | - | 79087 | -
Dolichyl-phosphate-mannose-glycolipid alpha-mannosyltransferase (uterus) | 0.1 Dolichyl phosphate D-mannose, human uterine homolog + 0.1 (alpha-D-Mannosyl)7-beta-D-mannosyl-diacetylchitobiosyldiphosphodolichol, human uterine homolog → 0.1 Dolichol phosphate, human uterine homolog + H+ + 0.1 (alpha-D-Mannosyl)8-beta-D-mannosyl-diacetylchitobiosyldiphosphodolichol, human uterine homolog | endoplasmic reticulum | - | - | -

Genes: Alg1, Fut8, Rpn2, Ddost, Rpn1, Dad1, Dolpp1, Alg6, Alg8, Alg10, Alg3, 79087, Dpm3, Dpm2, Dpm1, Alg2, B4galt5, B4galt1, B4galt2, B4galt3, Dpagt1, Man2a1, 4122, Mgat1, Mgat4a, Mgat4b, Mgat3, Mgat5, Mgat2, Man1b1, Mogs, Man1a, Man1c1, Man1a2, St6gal1, Alg5

Subsystem: N-Glycan Biosynthesis